Image showing the human insulin signaling pathway from BioCarta
e-Science and biological pathway semantics. Joanne S Luciano, et al. BMC Bioinformatics. 2007;8(Suppl 3):S3-S3. PMC1892100, Figure 1

Automatic matches of the figure's words to Homo sapiens gene names (unchecked): GRB2, SOST, IRS1, GAB2, RAF1, ELK1, SRF
